Reaction: NADH + hexanedioyl-CoA + acetyl-CoA + H(+) + H2O2 = octanedioyl-CoA + CoA + O2 + NAD(+) + H2O
Mass and charge balanced.
Compounds:
- NADH (MNXM10; chebi:57945), C21H27N7O14P2, charge -2, SMILES NC(=O)C1=CN([C@@H]2O[C@H](COP(=O)([O-])OP(=O)([O-])OC[C@H]3O[C@@H](N4C=NC5=C4N=CN=C5N)[C@H](O)[C@@H]3O)[C@@H](O)[C@H]2O)C=CC1
- hexanedioyl-CoA (MNXM1104115; chebi:76327), C27H39N7O19P3S, charge -5, SMILES CC(C)(COP(=O)([O-])OP(=O)([O-])OC[C@H]1O[C@@H](N2C=NC3=C2N=CN=C3N)[C@H](O)[C@@H]1OP(=O)([O-])[O-])[C@@H](O)C(=O)NCCC(=O)NCCSC(=O)CCCCC(=O)[O-]
- acetyl-CoA (MNXM1104266; chebi:57288), C23H34N7O17P3S, charge -4, SMILES CC(=O)SCCNC(=O)CCNC(=O)[C@H](O)C(C)(C)COP(=O)([O-])OP(=O)([O-])OC[C@H]1O[C@@H](N2C=NC3=C2N=CN=C3N)[C@H](O)[C@@H]1OP(=O)([O-])[O-]
- H(+) (MNXM1; mnx:PROTON), H, charge 1, SMILES [H+]
- H2O2 (MNXM732620; chebi:16240), H2O2, charge 0, SMILES [H]OO[H]
- octanedioyl-CoA (MNXM1101921; chebi:76317), C29H43N7O19P3S, charge -5, SMILES CC(C)(COP(=O)([O-])OP(=O)([O-])OC[C@H]1O[C@@H](N2C=NC3=C2N=CN=C3N)[C@H](O)[C@@H]1OP(=O)([O-])[O-])[C@@H](O)C(=O)NCCC(=O)NCCSC(=O)CCCCCCC(=O)[O-]
- CoA (MNXM727276; chebi:57287), C21H32N7O16P3S, charge -4, SMILES CC(C)(COP(=O)([O-])OP(=O)([O-])OC[C@H]1O[C@@H](N2C=NC3=C2N=CN=C3N)[C@H](O)[C@@H]1OP(=O)([O-])[O-])[C@@H](O)C(=O)NCCC(=O)NCCS
- O2 (MNXM735438; chebi:15379), O2, charge 0, SMILES O=O
- NAD(+) (MNXM8; chebi:57540), C21H26N7O14P2, charge -1, SMILES NC(=O)C1=CC=C[N+]([C@@H]2O[C@H](COP(=O)([O-])OP(=O)([O-])OC[C@H]3O[C@@H](N4C=NC5=C4N=CN=C5N)[C@H](O)[C@@H]3O)[C@@H](O)[C@H]2O)=C1
- H2O (WATER; mnx:WATER), H2O, charge 0, SMILES [H]O[H]

The same reaction in each source database:
- BiGG: Acetyl-CoA + Hydrogen peroxide + H+ + Nicotinamide adenine dinucleotide - reduced + Adipoyl-CoA; 5-Carboxypentanoyl-CoA = Coenzyme A + H2O H2O + Nicotinamide adenine dinucleotide + O2 O2 + Suberyl-CoA; octadioyl-CoA
- VMH: Nicotinamide adenine dinucleotide + Coenzyme A + O2 + Water + suberylcoa => h + Nicotinamide adenine dinucleotide - reduced + Acetyl-CoA + Hydrogen peroxide + adipoylcoa

Names: Fatty Acid Beta Oxidation (C8Dc->C6Dc), Peroxisomal

Source identifiers: BiGG FAOXC8DCC6DCx, VMH FAOXC8DCC6DCx
MetaNetX MNXR157414
